Protein: Cavin1 (caveolae associated 1)
Species: Mus musculus
Database: PhosphoSitePlus regulatory sites
Protein type: Transcription initiation complex
UniProt: O54724

Modified sites with a known effect (4):
- S42 phosphorylation: EEPSGTGsDELIKSD | function: phosphorylation | note: regulates phosphorylation of HSL S557 (aka S563) and S651 (aka S660); regulates lipolysis in adipocytes | PMID 21282370
- Y158 phosphorylation: RNFKVMIyQDEVKLP | domain PTRF_SDPR | function: molecular association, regulation; intracellular localization | protein binding: IL33 (disrupted) | note: dephosphorylation of Y158 sequestered IL-33 in the nucleus limiting release | PMID 29977243
- T304 phosphorylation: DKLRKSFtPDHVVYA | domain PTRF_SDPR | function: phosphorylation | note: regulates phosphorylation of HSL S557 (aka S563) and S651 (aka S660); regulates lipolysis in adipocytes | PMID 21282370
- S368 phosphorylation: TDLLRGSsPDVHTLL | function: phosphorylation | note: regulates phosphorylation of HSL S557 (aka S563) and S651 (aka S660); regulates lipolysis in adipocytes | PMID 21282370
